Possible Homo sapiens genes, matched automatically to the figure's text: AR, MTOR, BRCA1, ATM, CDK4, CDK6, E2F1, RB1, EED, EZH2, BRD4, PDK1, PTEN

Caption: Overview of the targeted therapies for CRPC. (1) Targeting AR signaling pathway: inhibition of DHT production, inhibition of AR amplification, inhibition of AR action on genes, and degradation of AR variants. (2) Targeting DNA damage response pathways: inhibit poly ADP-ribose polymerase to cause synthetic lethality. (3) Targeting PSMA: Identify PSMA (Prostate-specific membrane antigen) to introduce beta and gamma emissions and ADC drugs. (4) Targeting bone microenvironment: targeting RANKL, regulate the proliferation and death of osteoclasts, or introducing radiation directly targeting bone tumors. (5) Targeting cell cycle: inhibite the transition from the G1 phase (gap 1) of cell cycle to S phase (DNA synthesis). (6) Targeting PI3K/AKT/MTOR signaling axis: inhibit PI3K (Phosphatidylinositol 3-kinase), AKT (as same as Protein Kinase B, PKB) and mTOR (mammalian target of rapamycin), especially when PTEN (Phosphatase and tensin homolog) deletion. (7) Targeting epigenetic marks: Inhibiting EZH2 (Enhancer of zeste homolog 2) to clear methylation, inhibiting BRD4 (Bromodomain-containing protein 4) to clear acetylation, KDM (histone lysine methyltransferase) promotes demethylation, and HDACs (Histone Deacetylase) can clear histone acetylation. CRPC, castration-resistant prostate cancer. Created in https://BioRender.com
Paper: Targeted and immunotherapeutic strategies for castration-resistant prostate cancer: emerging strategies, challenges, and future directions. Bo Wang, et al. Front Immunol. 2025;16(NA). PMC12586155, F1
Pathway figure: Targeted therapies for CRPC
